Organism: Lactiplantibacillus plantarum (strain ATCC BAA-793 / NCIMB 8826 / WCFS1) (Lactobacillus plantarum)

Sub-pathway: GMP from XMP (L-Gln route)
Step 1 of 1: GMP synthase [glutamine-hydrolyzing], gene guaA (lp_0914), UniProt Q88Y74, EC 6.3.5.2
  XMP + L-glutamine + ATP + H2O = GMP + L-glutamate + AMP + diphosphate + 2 H(+) [RHEA:11680]
  Evidence for the pathway: by sequence model

Pathway: GMP biosynthesis (purine metabolism) in Lactiplantibacillus plantarum (strain ATCC BAA-793 / NCIMB 8826 / WCFS1) (Lactobacillus plantarum).
